EC 2.1.1.255: geranyl diphosphate 2-C-methyltransferase (BRENDA)
Reaction: S-adenosyl-L-methionine + geranyl diphosphate = S-adenosyl-L-homocysteine + (E)-2-methylgeranyl diphosphate
Class: Transferases > Transferring one-carbon groups > Methyltransferases
Synonyms: 2-methyl-GPP synthase, C-methyl transferase, geranyl diphosphate 2-methyltransferase, geranyl diphosphate C-methyltransferase, geranyl pyrophosphate methyltransferase, GPP 2-methyl transferase, GPP methyltransferase, GPPMT, MGPPS, MTF, SCO7701, SCO7701 protein
MetaCyc pathways: 2-methylisoborneol biosynthesis

Protein:
- E9NH27; Pseudanabaena limnetica Castaic Lake [Giglio 2010]
- E9NH27 (E9NH27: isolated from Castaic Lake); Pseudanabaena limnetica [Giglio 2010]
- E9NH31; Oscillatoria limosa, Oscillatoria limosa LBD 305b [Giglio 2010]
- E9NH33; Pseudanabaena sp., Pseudanabaena sp. NIVA-CYA 111 [Giglio 2010]
- G0YUP0; Pseudanabaena sp. [Wang 2011]
- G0YUP4 (G0YUP4); Planktothricoides raciborskii [Wang 2011]
- gdpmt (D3KYU3); Streptomyces lasalocidi, Streptomyces lasalocidi NRRL2382R [Ariyawutthiphan 2011, Komatsu 2008]
- gmt (F5HSX5); Micromonospora olivasterospora, Micromonospora olivasterospora KY11048 [Komatsu 2008]
- pgmtf (U6C870) (gene pgmtf); Pseudanabaena galeata [Kakimoto 2014]
- SACE_3721 (A4FG18); Saccharopolyspora erythraea, Saccharopolyspora erythraea NRRL 2338 [Komatsu 2008]
- SAM23877_0410 (A3KI18); Streptomyces ambofaciens, Streptomyces ambofaciens ISP5053 [Komatsu 2008]
- SCO7701 (Q9F1Y5); Streptomyces coelicolor, Streptomyces coelicolor A3(2) [Koeksal 2012]
- SCO7701 (Q9F1Y5) (SCO7701 (Q9F1Y5): gene sco7700); Streptomyces coelicolor [Wang 2008]

Reaction and mechanism:
- S-adenosyl-L-methionine + geranyl diphosphate = S-adenosyl-L-homocysteine + (E)-2-methylgeranyl diphosphate (biosynthetic mechanism, overview); Saccharopolyspora erythraea, Streptomyces ambofaciens, Streptomyces lasalocidi, Micromonospora olivasterospora [Komatsu 2008]
- S-adenosyl-L-methionine + geranyl diphosphate = S-adenosyl-L-homocysteine + (E)-2-methylgeranyl diphosphate (catalytic reaction mechanism, detailed overview); Streptomyces coelicolor [Koeksal 2012]

Natural substrates and products:
- S-adenosyl-L-methionine + geranyl diphosphate -> S-adenosyl-L-homocysteine + (E)-2-methylgeranyl diphosphate; Pseudanabaena limnetica, Oscillatoria limosa, Pseudanabaena sp., Pseudanabaena limnetica Castaic Lake, Pseudanabaena sp. NIVA-CYA 111, Oscillatoria limosa LBD 305b, Streptomyces coelicolor, Saccharopolyspora erythraea, Streptomyces ambofaciens, Streptomyces lasalocidi, Micromonospora olivasterospora, Streptomyces lasalocidi NRRL2382R, Micromonospora olivasterospora KY11048, Saccharopolyspora erythraea NRRL 2338, Streptomyces ambofaciens ISP5053, Streptomyces coelicolor A3(2), Pseudanabaena galeata [Giglio 2010, Wang 2008, Komatsu 2008, Koeksal 2012, Kakimoto 2014]
- S-adenosyl-L-methionine + geranyl diphosphate -> S-adenosyl-L-homocysteine + (E)-2-methylgeranyl diphosphate (methylation of geranyl diphosphate before the cyclization reaction); Streptomyces lasalocidi [Ariyawutthiphan 2011]
- S-adenosyl-L-methionine + geranyl diphosphate -> S-adenosyl-L-homocysteine + (E)-2-methylgeranyl diphosphate (the enzyme is involved in the biosynthesis of the terpenoid alcohol 2-methylisoborneol); Saccharopolyspora erythraea, Streptomyces ambofaciens, Streptomyces lasalocidi, Streptomyces lasalocidi NRRL2382R, Saccharopolyspora erythraea NRRL 2338, Streptomyces ambofaciens ISP5053 [Komatsu 2008]

Substrates and products:
- SCO7701 shows no activity with with farnesyl diphosphate or geranylgeranyl diphosphate; Streptomyces coelicolor [Wang 2008]
- S-adenosyl-L-methionine + (E)-2-methylgeranyl diphosphate -> S-adenosyl-L-homocysteine + 2-methylisoborneol; Streptomyces coelicolor [Wang 2008]
- S-adenosyl-L-methionine + geranyl diphosphate -> S-adenosyl-L-homocysteine + (E)-2-methylgeranyl diphosphate (product: GC-MS analysis of products); Saccharopolyspora erythraea, Streptomyces ambofaciens, Streptomyces lasalocidi, Micromonospora olivasterospora, Streptomyces lasalocidi NRRL2382R, Micromonospora olivasterospora KY11048, Saccharopolyspora erythraea NRRL 2338, Streptomyces ambofaciens ISP5053 [Komatsu 2008]
- S-adenosyl-L-methionine + geranyl diphosphate -> S-adenosyl-L-homocysteine + (E)-2-methylgeranyl diphosphate (product: GC-MS analysis of the products from recombinant SCO7700 reveals the formation of a complex mixture of cyclic monoterpenes, consisting of alpha-pinene at 6%, beta-pinene at 23%, limonene at 32%, gamma-terpinene at 29%, and delta-terpinene at 10% accompanied by traces of the monoterpene alcohols beta-terpineol, 4-terpineol, and alpha-terpineol); Streptomyces coelicolor [Wang 2008]

Cofactors:
- S-adenosyl-L-methionine; Streptomyces lasalocidi, Pseudanabaena limnetica, Streptomyces coelicolor, Saccharopolyspora erythraea, Streptomyces ambofaciens, Micromonospora olivasterospora, Pseudanabaena galeata [Ariyawutthiphan 2011, Giglio 2010, Wang 2008, Komatsu 2008, Koeksal 2012, Kakimoto 2014]

KM:
- steady-state kinetics, Michaelis-Menten kinetics; Streptomyces coelicolor [Wang 2008]
- 0.0043 mM for S-adenosyl-L-methionine (pH 7.0, 37°C, recombinant enzyme); Streptomyces coelicolor [Wang 2008]
- 0.0043 mM for S-adenosyl-L-methionine (pH and temperature not specified in the publication); Streptomyces coelicolor [Wang 2008]
- 0.0131 mM for geranyl diphosphate (pH 7.0, 37°C, recombinant enzyme); Streptomyces coelicolor [Wang 2008]
- 0.0131 mM for geranyl diphosphate (pH and temperature not specified in the publication); Streptomyces coelicolor [Wang 2008]
- 0.026 mM for (E)-2-methylgeranyl diphosphate (pH 7.0, 37°C, recombinant enzyme); Streptomyces coelicolor [Wang 2008]

kcat:
- 0.0075 s-1 for geranyl diphosphate (pH 7.0, 37°C, recombinant enzyme); Streptomyces coelicolor [Wang 2008]
- 0.0075 s-1 for geranyl diphosphate (pH and temperature not specified in the publication); Streptomyces coelicolor [Wang 2008]
- 0.0075 s-1 for S-adenosyl-L-methionine (pH 7.0, 37°C, recombinant enzyme); Streptomyces coelicolor [Wang 2008]
- 0.0075 s-1 for S-adenosyl-L-methionine (pH and temperature not specified in the publication); Streptomyces coelicolor [Wang 2008]
- 0.039 s-1 for (E)-2-methylgeranyl diphosphate (pH 7.0, 37°C, recombinant enzyme); Streptomyces coelicolor [Wang 2008]

Function:
- metabolism (geranyl diphosphate C-methyltransferase is the methyltransferase that modifies an acyclic isoprenoid diphosphate, geranyl diphosphate, to yield a noncanonical acyclic allylic diphosphate product, 2-methylgeranyl diphosphate, which serves as the substrate for a subsequent cyclization reaction catalyzed by a terpenoid cyclase, methylisoborneol synthase); Streptomyces coelicolor [Koeksal 2012]
- metabolism (some filamentous cyanobacteria produce 2-methylborneol via a two-step biosynthetic pathway: methylation of geranyl diphosphate (GPP) by methyl transferase (GPPMT), followed by the cyclization of methyl-GPP by monoterpene cyclase (MIBS). Pseudanabaena galeata, the filamentous cyanobacterium known to be a major causal organism of 2-methylborneol production in Japanese lakes. Metabolite analysis shows dramatic changes in primary metabolite concentrations in cyanobacteria grown at different temperatures. The data indicate that changes in carbon flow in the TCA cycle affect 2-MIB biosynthesis at higher temperatures); Pseudanabaena galeata [Kakimoto 2014]
- metabolism (the C-methyl transferase SCO7701 catalyzes the two-step conversion of geranyl diphosphate to 2-methyl-isoborneol by way of 2-methylgeranyl diphosphate); Streptomyces coelicolor [Wang 2008]
- metabolism (the enzyme catalyzes the first step in the biosynthesis of 2-methylisoborneol, overview); Pseudanabaena limnetica [Giglio 2010]
- metabolism (the enzyme is important in the biosynthesis of 2-methylisoborneol, which involves the methylation of geranyl diphosphate by GPP methyltransferase and its subsequent cyclization by monoterpene cyclase to 2-methylisoborneol); Saccharopolyspora erythraea, Streptomyces ambofaciens, Streptomyces lasalocidi, Micromonospora olivasterospora [Komatsu 2008]
- physiological function (geranyl diphosphate C-methyltransferase is the methyltransferase that modifies an acyclic isoprenoid diphosphate, geranyl diphosphate, to yield a noncanonical acyclic allylic diphosphate product, 2-methylgeranyl diphosphate, which serves as the substrate for a subsequent cyclization reaction catalyzed by a terpenoid cyclase, methylisoborneol synthase); Streptomyces coelicolor [Koeksal 2012]

Expression:
- down-regulated (the expression level of the gene encoding GPPMT decreases at 4°C and increased at 30°C, compared with the level at 20°C); Pseudanabaena galeata [Kakimoto 2014]
- up-regulated (the expression level of the gene encoding GPPMT decreases at 4°C and increased at 30°C, compared with the level at 20°C); Pseudanabaena galeata [Kakimoto 2014]

Variants:
- Y51F (site-directed mutagenesism the utant shows a 2fold reduction in kcat and no effect on KM for either substrate compared to the wild-type enzyme); Streptomyces coelicolor [Koeksal 2012]

Subunits:
- x * 49937, recombinant N-terminally His6-tagged soluble SCO7700, mass spectrometry, x * 49955, sequence calculation; Streptomyces coelicolor [Wang 2008]
- hexamer (hexameric quaternary structure of geranyl diphosphate methyltransferase in the crystal, overview); Streptomyces coelicolor [Koeksal 2012]

Molecular weight:
- 49937 Da (x * 49937, recombinant N-terminally His6-tagged soluble SCO7700, mass spectrometry, x * 49955, sequence calculation); Streptomyces coelicolor [Wang 2008]
- 49955 Da (x * 49937, recombinant N-terminally His6-tagged soluble SCO7700, mass spectrometry, x * 49955, sequence calculation); Streptomyces coelicolor [Wang 2008]

pH optimum:
- 7 (assay at); Streptomyces coelicolor [Wang 2008, Koeksal 2012]

Temperature optimum:
- 30 °C (assay at); Streptomyces coelicolor [Koeksal 2012]
- 37 °C (assay at); Streptomyces coelicolor [Wang 2008]

Crystal structure:
- purified recombinant His6-tagged apo-GPPMT containing one molecule in the asymmetric unit, or in ternary complex with geranyl diphosphate and sinefungin, hanging drop method, mixing of protein solution containing 5 mg/ml in 50 mM sodium phosphate, pH 7.5, 300 mM NaCl and 10% glycerol, with S-adenosyl-L-methionine at a protein:S-adenosyl-L-methionine molar ratio of 1:7, 4°C, and further with reservoir solution containing 50 mM sodium cacodylate, pH 6.5, 1.4 M lithium sulfate, 30 mM MgCl2, and 1 mM spermine for GPPMT-GPP-SFG form I, or 50 mM sodium cacodylate, pH 6.7, 1.3 M lithium sulfate, 30 mM MgCl2, and 1 mM spermine for GPPMT-GPP-SFG form II, method screening, X-ray diffraction structure determination and analysis at 1.7-3.5 A resolution, molecular replacement method; Streptomyces lasalocidi [Ariyawutthiphan 2011]
- purified recombinant His6-tagged wild-type enzyme in complex with S-adenosyl-L-methionine and monoterpenoid ligands geranyl-S-thiolodiphosphate, a substrate analogue, or geranyl diphosphate, sitting drop vapor diffusion method, 4°C, mixing of 0.001 ml protein solution conatining 6 mg/mL enzyme, 50 mM PIPES, pH 6.7, 20% glycerol, 5 mM BME, 15 mM MgCl2, 100 mM NaCl, 10 mM S-adenosyl-L-methionine, and 1 mM monoterpenoid ligand with 0.001 ml of precipitant solution containing 100 mM HEPES, pH 7.5, 25% polyethylene glycol 3350, and 200 mM (NH4)2SO4 for cocrystallization with geranyl-S-thiolodiphosphate, 100 mM Bis-Tris, pH 6.5, 25% polyethylene glycol 3350, and 200 mM (NH4)2SO4 for cocrystallization with geranyl diphosphate and equilibrated against a 0.1 ml reservoir of precipitant solution at 21°C, 1 day, X-ray diffraction structure determination and analysis at 2.05 A resolution; Streptomyces coelicolor [Koeksal 2012]
- sitting-drop vapour-diffusion method; Streptomyces lasalocidi [Ariyawutthiphan 2011]

Cloning:
- DNA and amino acid sequence determination and analysis, expression in Escherichia coli; Pseudanabaena limnetica [Giglio 2010]
- DNA and amino acid sequence determination and analysis, genetic organization, phylogenetic analysis and tree, expression in Escherichia coli; Saccharopolyspora erythraea, Streptomyces ambofaciens, Streptomyces lasalocidi, Micromonospora olivasterospora [Komatsu 2008]
- expressed in Escherichia coli; Streptomyces coelicolor [Wang 2008]
- expression in Escherichia coli; Saccharopolyspora erythraea, Streptomyces ambofaciens, Streptomyces lasalocidi [Komatsu 2008]
- expression in Escherichia coli as N-terminal His6-tagged protein; Pseudanabaena limnetica, Oscillatoria limosa, Pseudanabaena sp. [Giglio 2010]
- expression of His6-tagged enzyme in Escherichia coli strain BL21 (DE3); Streptomyces lasalocidi [Ariyawutthiphan 2011]
- gene pgmtf, real-time-RT PCR enzyme expression analysis; Pseudanabaena galeata [Kakimoto 2014]
- gene sco7700, DNA and amino acid sequence determination and analysis, expression of N-terminally His6-tagged enzyme in Escherichia coli strain BL21(DE3); Streptomyces coelicolor [Wang 2008]
- overproduced in Escherichia coli strain BL21; Streptomyces lasalocidi [Ariyawutthiphan 2011]
- wild-type and mutant geranyl diphosphate methyltransferase expression as His6-tagged enzyme in Escherichia coli strain BL21(DE3); Streptomyces coelicolor [Koeksal 2012]

Purification:
- recombinant His6-tagged enzyme from Escherichia coli strain BL21 (DE3) by nickel affinity chromatography and gel filtration; Streptomyces lasalocidi [Ariyawutthiphan 2011]
- recombinant N-terminally His6-tagged soluble SCO7700 from Escherichia coli strain BL21(DE3) by nickel affinity chromatography to homogeneity and over 95% purity; Streptomyces coelicolor [Wang 2008]
- soluble recombinant His6-tagged wild-type and mutant geranyl diphosphate methyltransferase from Escherichia coli strain BL21(DE3) by nickel affinity chromatography and gel filtration; Streptomyces coelicolor [Koeksal 2012]

Names used:
- 2-methyl-GPP synthase; Pseudanabaena limnetica, Oscillatoria limosa, Pseudanabaena sp. [Giglio 2010]
- C-methyl transferase; Streptomyces coelicolor [Wang 2008]
- geranyl diphosphate 2-methyltransferase; Pseudanabaena limnetica [Giglio 2010]
- geranyl diphosphate C-methyltransferase; Streptomyces coelicolor [Koeksal 2012]
- geranyl pyrophosphate methyltransferase; Streptomyces lasalocidi [Ariyawutthiphan 2011]
- GPP 2-methyl transferase; Pseudanabaena limnetica [Giglio 2010]
- GPP methyltransferase; Streptomyces lasalocidi, Pseudanabaena limnetica, Oscillatoria limosa, Pseudanabaena sp., Saccharopolyspora erythraea, Streptomyces ambofaciens, Pseudanabaena galeata [Ariyawutthiphan 2011, Giglio 2010, Komatsu 2008, Kakimoto 2014]
- GPPMT; Streptomyces lasalocidi, Pseudanabaena limnetica, Oscillatoria limosa, Pseudanabaena sp., Streptomyces coelicolor, Pseudanabaena galeata [Ariyawutthiphan 2011, Giglio 2010, Koeksal 2012, Kakimoto 2014]
- MGPPS; Pseudanabaena limnetica, Oscillatoria limosa, Pseudanabaena sp. [Giglio 2010]
- MTF; Pseudanabaena sp. [Wang 2011]
- SCO7701; Streptomyces coelicolor [Wang 2008]
- SCO7701 protein; Streptomyces coelicolor [Wang 2008]

References:
[Ariyawutthiphan 2011] Ariyawutthiphan, O.; Ose, T.; Tsuda, M.; Gao, Y.; Yao, M.; Minami, A.; Oikawa, H.; Tanaka, I. Crystallization and preliminary X-ray crystallographic study of a methyltransferase involved in 2-methylisoborneol biosynthesis in Streptomyces lasaliensis (2011), Acta Crystallogr. Sect. F, 67, 417-420.
[Giglio 2010] Giglio, S.; Chou, W.K.; Ikeda, H.; Cane, D.E.; Monis, P.T. Biosynthesis of 2-methylisoborneol in cyanobacteria (2010), Environ. Sci. Technol., 45, 992-998.
[Wang 2008] Wang, C.M.; Cane, D.E. Biochemistry and molecular genetics of the biosynthesis of the earthy odorant methylisoborneol in Streptomyces coelicolor (2008), J. Am. Chem. Soc., 130, 8908-8909.
[Wang 2011] Wang, Z.; Xu, Y.; Shao, J.; Wang, J.; Li, R. Genes associated with 2-methylisoborneol biosynthesis in cyanobacteria: isolation, characterization, and expression in response to light (2011), PLoS One, 6, e18665.
[Komatsu 2008] Komatsu, M.; Tsuda, M.; Omura, S.; Oikawa. H.; Ikeda, H. Identification and functional analysis of genes controlling biosynthesis of 2-methylisoborneol (2008), Proc. Natl. Acad. Sci. USA, 105, 7422-7427.
[Koeksal 2012] Koeksal, M.; Chou, W.K.; Cane, D.E.; Christianson, D.W. Structure of geranyl diphosphate C-methyltransferase from Streptomyces coelicolor and implications for the mechanism of isoprenoid modification (2012), Biochemistry, 51, 3003-3010.
[Kakimoto 2014] Kakimoto, M.; Ishikawa, T.; Miyagi, A.; Saito, K.; Miyazaki, M.; Asaeda, T.; Yamaguchi, M.; Uchimiya, H.; Kawai-Yamada, M. Culture temperature affects gene expression and metabolic pathways in the 2-methylisoborneol-producing cyanobacterium Pseudanabaena galeata (2014), J. Plant Physiol., 171, 292-300.